Curated chemical-gene interactions, Comparative Toxicogenomics Database
Organism: Microgadus tomcod

The compound results in increased expression of mRNA:
- AHRR (PMID 16519320)
- CYP1A (PMID 16393662)
- CYP1A1 (PMID 11337864)

Compound: Benzo(a)pyrene (MeSH D001564)
